Relations of Homo sapiens PRAG1 in Comparative Toxicogenomics Database, through Pathway Commons
Gene-to-gene relations here were derived automatically, often by joining two papers through a shared chemical. They need not mean that one gene acts on the other.

PRAG1 has its expression controlled by EGF [PMID 24758408]; NOG [PMID 27188386].
PRAG1 has its state changed by CXCL8 [PMID 25435355, 28238931]; HSPA1A [PMID 25435355, 31730894].
PRAG1 is affected by 17beta-estradiol [PMID 20660070, 22574217, 24758408, 31614463]; 17beta-hydroxy-5alpha-androstan-3-one [PMID 29581250]; 2,3,7,8-tetrachlorodibenzodioxine [PMID 20106945, 21632981, 26238291, 33387578]; Arsenic [PMID 25304211]; BKM120 [PMID 36139627]; FR900359 [PMID 37730182]; S-(1,2-dichlorovinyl)-L-cysteine [PMID 33725128, 35811015]; Silver [PMID 28959546]; azathioprine [PMID 22623647]; benzo[a]pyrene [PMID 21632981, 22316170, 25435355, 26238291]; butan-1-ol [PMID 29432896]; caffeine [PMID 35688186]; cisplatin [PMID 27594783]; copper(II) sulfate [PMID 19549813]; coumarin [PMID 35688186]; crocidolite asbestos [PMID 29523930]; crotonaldehyde [PMID 20471460]; cyclosporin A [PMID 20106945, 25562108, 27989131]; dicrotophos [PMID 28302478]; dorsomorphin [PMID 27188386]; doxorubicin [PMID 29803840, 30031762]; formaldehyde [PMID 20655997]; leflunomide [PMID 28988120]; lipopolysaccharide [PMID 35811015]; panobinostat [PMID 26272509, 27188386].
PRAG1 is affected by paracetamol [PMID 29067470]; phenylmercury acetate [PMID 26272509, 27188386]; potassium chromate [PMID 22714537]; progesterone [PMID 20660070]; propanal [PMID 26079696]; quercetin [PMID 21632981]; sodium arsenite [PMID 34032870]; sotorasib [PMID 36139627]; sunitinib [PMID 31533062]; trametinib [PMID 36139627]; trichostatin A [PMID 24935251, 26272509, 27188386]; triclosan [PMID 30510588]; valproic acid [PMID 23179753, 24383497, 24935251, 25979313, 26272509, 27188386 and 1 more].